Regulon: ICE1 regulon
Species: Arabidopsis thaliana
Database: ATRM (Arabidopsis Transcriptional Regulatory Map)
Regulator gene: AT3G26744, basic helix-loop-helix (bHLH) DNA-binding superfamily protein

Activated targets (7):
- COR15A (AT2G42540), cold-regulated 15a: PMID 12672693
- BAP1 (AT3G61190), BON association protein 1: PMID 21098676
- CBF2 (AT4G25470), C-repeat/DRE binding factor 2: PMID 12672693
- CBF3 (AT4G25480), dehydration response element B1A: PMID 21486303, 17416732, 16702557, 14673035, 12672693, 16214899, 17015446
- CBF1 (AT4G25490), C-repeat/DRE binding factor 1: PMID 16896234, 12672693
- LTI78 (AT5G52310), low-temperature-responsive protein 78 (LTI78) / desiccation-responsive protein 29A (RD29A): PMID 12672693
- SPCH (AT5G53210), basic helix-loop-helix (bHLH) DNA-binding superfamily protein: PMID 18641265

Repressed targets (1):
- MYB15 (AT3G23250), myb domain protein 15: PMID 17416732, 19211694, 19704769, 17015446
